Prdm6 (MGI:MGI:2684938)
Organism: Mus musculus
Type: Gene Ontology causal activity model

Annotated activities:
- Prdm6 has identical protein binding; input Prdm6 [physical interaction: PMID 16537907]
- Prdm6 acts causally upstream of or within negative regulation of smooth muscle cell differentiation [mutant phenotype: PMID 16537907]
- Prdm6 acts causally upstream of or within neurogenesis [direct assay: PMID 19050759]
- Prdm6 acts causally upstream of or within negative regulation of DNA-templated transcription [direct assay: PMID 16537907]
Other statements:
- Prdm6 (located in nucleus) [direct assay: PMID 16537907]